EC 3.1.3.11: fructose-bisphosphatase (BRENDA) (part 8 of 17)
Subunits in Escherichia coli: tetramer (4 * 40000, SDS-PAGE) [Babul 1983]; tetramer (4 * 38600, SDS-PAGE) [Kelley-Loughnane 2002]; dimer (2 * 40000, SDS-PAGE) [Donahue 2000]; tetramer (crystallization data, enzyme is in a quarternary state between canonical R- and T-state of Sus scrofa enzyme) [Hines 2006]; tetramer (at physiologically relevant concentrations, phosphoenolpyruvate and citrate stabilize an active tetramer over a less active enzyme form of mass comparable with that of a dimer) [Hines 2007a]; homodimer (2 * 34300, calculated from sequence) [Brown 2009]; homodimer (2 * 36000, calculated from sequence) [Brown 2009]
Molecular weight in Escherichia coli: 40000 Da (4 * 40000, SDS-PAGE) [Babul 1983]; 38600 Da (4 * 38600, SDS-PAGE) [Kelley-Loughnane 2002]; 150000 Da (gel filtration) [Kelley-Loughnane 2002]; 40000 Da (2 * 40000, SDS-PAGE) [Donahue 2000]; 80000-90000 Da (gel filtration) [Donahue 2000]; 34300 Da (2 * 34300, calculated from sequence) [Brown 2009]; 36000 Da (2 * 36000, calculated from sequence) [Brown 2009]; 76000 Da (dimer, gel filtration) [Brown 2009]
pH optimum in Escherichia coli: 7.5 [Babul 1983]; 7.8 [Kelley-Loughnane 2002]; activity ratio at pH 7.5 to pH 9.5 is 3.5 for wild-type, 3.9 for mutant L54A [Iancu 2005]; 7.5 (pH optimum: 7.5-8.0) [Brown 2009]
Temperature optimum in Escherichia coli: 37 °C (assay at) [Brown 2009]
Crystal structure in Escherichia coli: OC252 complex of enzyme [Choe 2003]; mutant L54A, in presence of AMP. Growth of crystals in a T-and a R-like conformation [Iancu 2005]; crystals of native and selenomethionine-substituted proteins are grown by hanging drop in vapor diffusion method, citrate-bound crystals and phosphoenolpyruvate-bound crystals [Hines 2007a]; crystals of AMP/glucose 6-phosphate/enzyme complexes are grown by hanging drop in vapor diffusion [Hines 2007b]; hanging drops in vapor diffusion, crystals of FBPase with citrate and fructose 2,6-bisphosphate [Hines 2007c]; crystal structure of GlpX is determined in a free state and in the complex with a D-fructose 1,6-bisphosphate or inhibitor (phosphate). The crystal structure of the ligand-free GlpX reveals a compact, globular shape with two alpha/beta-sandwich domains. The core fold of GlpX is structurally similar to that of Li+-sensitive phosphatases implying that they have a common evolutionary origin and catalytic mechanism. The structure of the GlpX complex with D-fructose 1,6-bisphosphate reveals that the active site is located between two domains and accommodates several conserved residues coordinating two metal ions and the substrate. The third metal ion is bound to phosphate 6 of the substrate. Phosphate (inhibitor) binds to the active site [Brown 2009]
Cloning in Escherichia coli: expressed in Escherichia coli as a His-tagged fusion protein [Brown 2009]; expression in Corynebacterium glutamicum [Xu 2014]
Purification in Escherichia coli: purity of 98% [Kelley-Loughnane 2002]; using Ni-NTA chromatography [Brown 2009]
Names used in Escherichia coli: FBPase II [Donahue 2000]; type I FBPase [Hines 2007c]; D-fructose 1,6-bisphosphatase [Brown 2009]; fructose 1,6-bisphosphatase [Brown 2009]; GlpX [Brown 2009]; YggF [Brown 2009]

Protein in Pisum sativum: studied in [Marques 1985, Woodrow 1982, Lee 1994, Prado 1992, Hermoso 1999, Nel 1992, Anderson 2004, Anderson 2007, Jang 2008]; pea [Shin 2001, Reichert 2003]; Q8RW99 [Jang 2003]; FBP (P46275) [Serrato 2018]
Natural substrates and products in Pisum sativum: D-fructose 1,6-bisphosphate + H2O -> D-fructose 6-phosphate + phosphate (the the chloroplastic isozyme plays a key role in the Calvin cycle and the cytoplasmic isozyme plays a key role in the sucrose synthesis in cytoplasm) [Jang 2003]; D-fructose 1,6-bisphosphate + H2O -> D-fructose 6-phosphate + phosphate [Serrato 2018]
Substrates and products in Pisum sativum: D-fructose 1,6-diphosphate + H2O -> D-fructose 6-phosphate + phosphate [Marques 1985, Woodrow 1982, Lee 1994, Prado 1992, Hermoso 1999, Nel 1992]; D-fructose 1,6-bisphosphate + H2O -> D-fructose 6-phosphate + phosphate [Jang 2003, Jang 2008]
Metals and ions in Pisum sativum: Mg2+ (required for catalysis) [Serrato 2018]
Activators (+) in Pisum sativum: phosphate (stimulates) [Woodrow 1982]; Thioredoxin f (activates) [Prado 1992, Hermoso 1999]; Thioredoxin f (purification of a domain involved in the interaction with thioredoxin f) [Hermoso 1999]; dithiothreitol (the recombinant enzyme is activated) [Shin 2001]; Thioredoxin f (the enzyme is redox activated by thioredoxin f through the reduction of a disulphide bridge involving Cys153 and Cys173) [Serrato 2018]
Inhibitors (-) in Pisum sativum: AMP (non-competitive inhibition) [Jang 2003]; D-fructose-2,6-bisphosphate (competitive inhibition) [Jang 2003]; AMP [Jang 2008]; D-fructose 1,6-bisphosphate [Jang 2008]; D-fructose-2,6-bisphosphate [Jang 2008]; cFBP1 is quite sensitive to higher oxidant concentrations [Serrato 2018]; S-nitrosoglutathione (GSNO, the chloroplast FBPase isoform cFBP1 is efficiently S-nitrosylated in vitro. GSNO inhibits the FBPase activity in the mutant C173S/C178S but not in mutant C153S. 0.02 mM GSNO produces a 75% activity inhibition in the mutant C173S/C178S, compared with the nontreated protein, S-nitrosylation of FBPase mutants in the Cys of the redox regulatory domain) [Serrato 2018]
Ki in Pisum sativum: 0.00007 mM for D-fructose 2,6-bisphosphate (pH 6.6, 25°C, native enzyme) [Jang 2003]; 0.0001 mM for D-fructose 2,6-bisphosphate (pH 6.6, 25°C, Trombin treated enzyme) [Jang 2003]; 0.00015 mM for D-fructose 2,6-bisphosphate (pH 6.6, 25°C, recombinant enzyme) [Jang 2003]; 0.12 mM for AMP (pH 6.6, 25°C, native enzyme) [Jang 2003]; 0.16 mM for AMP (pH 6.6, 25°C, recombinant enzyme) [Jang 2003]; 0.16 mM for AMP (pH 6.6, 25°C, Trombin treated enzyme) [Jang 2003]; 0.01 mM for D-fructose 1,6-bisphosphate (mutant K115Q) [Jang 2008]; 0.014 mM for D-fructose 1,6-bisphosphate (mutant Y116F) [Jang 2008]; 0.015 mM for D-fructose 2,6-bisphosphate (wild-type) [Jang 2008]
IC50 in Pisum sativum: 0.01 mM for AMP (wild-type) [Jang 2008]; 5.81 mM for AMP (mutant K115Q) [Jang 2008]; 15.96 mM for AMP (mutant Y116F) [Jang 2008]
KM in Pisum sativum: illumination of the chloroplast causes a decrease in Km [Marques 1985]; 99.98 mM for D-fructose 1,6-diphosphate [Shin 2001]; 0.0025 mM for D-fructose 1,6-bisphosphate (pH 6.6, 25°C, native enzyme) [Jang 2003]; 0.005 mM for D-fructose 1,6-bisphosphate (pH 6.6, 25°C, Trombin treated enzyme) [Jang 2003]; 0.01 mM for D-fructose 1,6-bisphosphate (pH 6.6, 25°C, recombinant enzyme) [Jang 2003]; 0.0028 mM for D-fructose 1,6-bisphosphate (mutant Y116F) [Jang 2008]; 0.0107 mM for D-fructose 1,6-bisphosphate (mutant K115Q) [Jang 2008]; 0.0108 mM for D-fructose 1,6-bisphosphate (wild-type) [Jang 2008]; 0.11 mM for D-fructose 1,6-bisphosphate (pH 8.0, 26-27°C, recombinant nontreated mutant C173S/C178S) [Serrato 2018]; 0.3 mM for D-fructose 1,6-bisphosphate (pH 8.0, 26-27°C, recombinant S-nitrosoglutathione-treated mutant C173S/C178S) [Serrato 2018]
Specific activity in Pisum sativum: 26.7 µmol/min/mg [Lee 1994]; 8.16 µmol/min/mg [Jang 2003]; 14.1 µmol/min/mg (wild-type protein, after Ni-NTA chromatography) [Jang 2008]
Function in Pisum sativum: evolution (FBPases are homotetrameric enzymes with three different isoforms present in plants, two in chloroplasts (cFBP1 and cFBP2) and one in the cytosol (cyFBP). Only cFBP1 needs to be redox activated in order to be fully active, whilst cFBP2 is not redox regulated and, despite its activity, resists higher oxidant concentrations than cFBP1) [Serrato 2018]; metabolism (fructose-1,6-bisphosphatase (FBPase) is the key enzyme in the Calvin-Benson cycle (CBC). The enzyme is involved in redox regulation in chloroplasts, model of the redox regulation, overview) [Serrato 2018]; metabolism (the enzyme belongs to the Calvin-Benson cycle) [Serrato 2018]; redox pattern displayed by cFBP1, overview [Serrato 2018]; physiological function (the Calvin-Benson cycle (CBC) fructose-1,6-bisphosphatase (FBPase) isoform is well known to be redox activated by thioredoxin f through the reduction of a disulfide bridge involving Cys153 and Cys173. cFBP1 needs to be redox activated in order to be fully active) [Serrato 2018]
Localisation in Pisum sativum: cytoplasm [Woodrow 1982, Lee 1994, Nel 1992, Jang 2003]; chloroplast [Nel 1992, Shin 2001, Jang 2003, Serrato 2018]; chloroplast (isoform distinct from cytosolic enzyme) [Anderson 2004]; cytosol (isoform distinct from chloroplast enzyme) [Anderson 2004]; nucleus (both chloroplast and cytosolic isoform, in nucleolus and euchromatin) [Anderson 2004]; chloroplast (the chloroplast isozyme is distributed nonrandomly with respect to DNA in the chloroplast) [Anderson 2007]; nucleus (it seems possible that the cytosolic isozyme in the nucleus has a role in tissue aging. Leaf position or tissue age does not affects levels of the chloroplastic enzyme in the nucleus. The density of the chloroplast fructose bisphosphatase is higher in the nucleolus than in the nucleoplasm. The density of the cytosolic isozyme is slightly higher in the nucleoplasm. Both isozymes are distributed nonrandomly with respect to DNA and colocalized with DNA in the nucleus) [Anderson 2007]; cytosol [Jang 2008]
Source tissue in Pisum sativum: shoot [Marques 1985]; root [Woodrow 1982]; leaf [Lee 1994, Nel 1992, Shin 2001, Anderson 2004, Serrato 2018]; leaf (nuclear levels of the pea leaf cytosolic fructose bisphosphatase are higher in leaves located near the base of the plant and lower in expanded leaves at the apex) [Anderson 2007]
Post-translational modification in Pisum sativum: the Pisum sativum cFBP1 isozyme from chloroplasts can be efficiently S-nitrosylated by S-nitrosoglutathione (GSNO) and S-nitroso-N-acetyl-D,L-penicillamine, triggering the formation of the regulatory disulfide. Cys153 S-nitrosylation induces FBPase oxidation in a GSNO concentration manner [Serrato 2018]; nitrosylation (the enzyme (cFBP1) can be efficiently S-nitrosylated by S-nitrosoglutathione and S-nitroso-N-acetyl-D,L-penicillamine, triggering the formation of the regulatory disulphide. S-nitrosylation only occurs during the light period) [Serrato 2018]
Variants in Pisum sativum: K115Q (Km (D-fructose 1,6-bisphosphate) and Ki (D-fructose 2,6-bisphosphate) comparable to wild-type, IC50 (AMP): 5.8 mM) [Jang 2008]; Y116Q (Km (D-fructose 1,6-bisphosphate) and Ki (D-fructose 2,6-bisphosphate) comparable to wild-type, IC50 (AMP): 15.9 mM) [Jang 2008]; C153S (site-directed mutagenesis) [Serrato 2018]; C173S/C178S (site-directed mutagenesis) [Serrato 2018]
Subunits in Pisum sativum: tetramer (4 * 37000, SDS-PAGE) [Lee 1994]; tetramer (4 * 40000, SDS-PAGE) [Nel 1992]; monomer [Shin 2001]; monomer (1 * 38000, SDS-PAGE) [Jang 2003]; x * 38000, SDS-PAGE [Jang 2008]; homotetramer [Serrato 2018]
Molecular weight in Pisum sativum: 37000 Da (4 * 37000, SDS-PAGE) [Lee 1994]; 150000 Da (gel filtration) [Lee 1994]; 40000 Da (4 * 40000, SDS-PAGE) [Nel 1992]; 42000 Da [Shin 2001]; 38000 Da [Jang 2003]; 38000 Da (SDS-PAGE) [Jang 2008]
pH optimum in Pisum sativum: 7.1 (in presence of 0.14 mM phosphate) [Woodrow 1982]; 8 (in presence of 5 mM phosphate) [Woodrow 1982]; 6.6 [Lee 1994]; 8 [Nel 1992]; 9 [Shin 2001]; 7 (the recombinant enzyme) [Jang 2003]; 8 (assay at) [Serrato 2018]
pH range in Pisum sativum: 5.5-7.5 (pH 5.5: about 20% of maximal activity, pH 7.5: about 25% of maximal activity) [Lee 1994]; 6.5-9 (the recombinant enzyme) [Jang 2003]; 7.5-8.2 (the native enzyme) [Jang 2003]
Temperature optimum in Pisum sativum: 50 °C [Lee 1994]; 55 °C (optimum of recombinant enzyme) [Jang 2003]; 26-27 °C (assay at, room temperature) [Serrato 2018]
Temperature range in Pisum sativum: 30-70 °C (30°C: about 40% of maximal activity, 70°C: about 60% of maximal activity) [Lee 1994]
Thermal stability in Pisum sativum: 45 °C (10 min, stable up to) [Lee 1994]; 55 °C (10 min, about 50% loss of activity) [Lee 1994]; 65 °C (10 min, about 90% loss of activity) [Lee 1994]; 45 °C (the native enzyme is completely inactivated at temperatures higher than 45°C) [Jang 2003]; 55 °C (the activity of recombinant enzyme is increased at temperatures higher than 55°C) [Jang 2003]; 65 °C (the recombinant enzyme is completely inactivated at temperatures higher than 65°C) [Jang 2003]
Oxidation stability in Pisum sativum: cFBP1 is quite sensitive to higher oxidant concentrations. Almost complete oxidation 2 h after S-nitrosoglutathione, GSNO, incubation. GSNO incubation leads to the formation of the regulatory disulphide Cys153-Cys173. H2O2 and oxidized glutathione do not lead to enzyme oxidation [Serrato 2018]
Cloning in Pisum sativum: expressed in Escherichia coli as a fusion protein with the vector-coded glutathione transferase [Hermoso 1999]; expression in Escherichia coli [Shin 2001, Jang 2003]; expressed in Escherichia coli as a His-tagged fusion protein [Jang 2008]; gene FBP [Serrato 2018]
Purification in Pisum sativum: partial [Woodrow 1982]; recombinant enzyme [Shin 2001]; the recombinant enzyme [Jang 2003]; using Ni-NTA chromatography [Jang 2008]
Names used in Pisum sativum: D-fructose 1,6-bisphosphatase [Jang 2008]; FBPase [Jang 2008, Serrato 2018]; cFBP1 [Serrato 2018]; cFBP1 (Calvin-Benson cycle fructose-1,6-bisphosphatase isoform) [Serrato 2018]; Fbp [Serrato 2018]; fructose-1,6-bisphosphatase [Serrato 2018]

Protein in Mus musculus: studied in [Mizunuma 1989, Tashima 1982, Tashima 1979, Mizunuma 1978, Benkovic 1981, Rudnitskaya 2009, Tran 2007, Hebeisen 2011]
Natural substrates and products in Mus musculus: D-fructose 1,6-diphosphate + H2O -> ? (gluconeogenic enzyme) [Mizunuma 1989]
Substrates and products in Mus musculus: D-fructose 1,6-diphosphate + H2O -> D-fructose 6-phosphate + phosphate [Mizunuma 1989, Tashima 1982, Tashima 1979, Mizunuma 1978, Benkovic 1981]; ribulose 1,5-diphosphate + H2O -> ? [Tashima 1982]; sedoheptulose 1,6-diphosphate + H2O -> sedoheptulose 6-phosphate + phosphate [Tashima 1982]; sedoheptulose 1,7-bisphosphate + H2O -> sedoheptulose 7-phosphate + phosphate [Tashima 1982]; ribulose 1,5-diphosphate + H2O -> ? (intestinal and muscle enzyme) [Mizunuma 1978]; sedoheptulose 1,7-bisphosphate + H2O -> sedoheptulose 7-phosphate + phosphate (intestinal and muscle enzyme) [Mizunuma 1978]; D-fructose 1,6-bisphosphate + H2O -> D-fructose 6-phosphate + phosphate [Rudnitskaya 2009]
Metals and ions in Mus musculus: K+ (activates) [Mizunuma 1978]; K+ (maximal activation by 0.15 M K+) [Mizunuma 1978]; Mg2+ (required) [Mizunuma 1978]
Activators (+) in Mus musculus: EDTA (activation) [Mizunuma 1978]; EDTA (activates in the neutral pH-range) [Mizunuma 1978]; NH4+ (activates) [Mizunuma 1978]; NH4+ (maximal activation by 0.1 M NH4+) [Mizunuma 1978]
Inhibitors (-) in Mus musculus: AMP (0.073 mM, 50% inhibition) [Mizunuma 1989]; AMP [Tashima 1982]; Ca2+ [Mizunuma 1978]; fructose 1,6-diphosphate (concentration required for 50% inhibition is 0.045 mM for the muscle enzyme, 0.060 mM for the intestinal enzyme and 0.065 mM for the liver enzyme) [Mizunuma 1978]; (1H-indol-1-yl)(4-(trifluoromethyl)phenyl)methanone [Rudnitskaya 2009]; 3,5-diphenyl-1-(3-(trifluoromethyl) phenyl)-1H-pyrazole [Rudnitskaya 2009]; ethyl 3,3,3-trifluoro-2-hydroxy-2-(1-methyl-1H-indol-3-yl)propanoate [Rudnitskaya 2009]; ethyl 3-(3,5-dimethyl-1H-pyrrol-2-yl)-4,4,4-trifluoro-3-hydroxybutanoate [Rudnitskaya 2009]; (2E)-3-(5-bromo-4-hydroxy-2-methoxyphenyl)-1-[4-[(3-methylbut-2-en-1-yl)oxy]phenyl]prop-2-en-1-one [Hebeisen 2011]; 2-[3-methyl-5-([[6-methyl-4-(trifluoromethyl)pyridin-2-yl]carbamoyl]sulfamoyl)thiophen-2-yl]ethyl acetate [Hebeisen 2011]; 2-[5-([[6-amino-5-fluoro-4-(trifluoromethyl)pyridin-2-yl]carbamoyl]sulfamoyl)-3-methylthiophen-2-yl]ethyl acetate [Hebeisen 2011]; 3-chloro-N-[(3,5-dichlorophenyl)carbamoyl]benzenesulfonamide [Hebeisen 2011]; 5-(2-hydroxyethyl)-4-methyl-N-[[6-methyl-4-(trifluoromethyl)pyridin-2-yl]carbamoyl]thiophene-2-sulfonamide [Hebeisen 2011]; 5-(2-methoxyethyl)-4-methyl-N-([6-[(methylcarbamoyl)amino]-4-(methylsulfanyl)pyridin-2-yl]carbamoyl)thiophene-2-sulfonamide [Hebeisen 2011]; 5-(2-methoxyethyl)-4-methyl-N-[[4-(trifluoromethyl)pyridin-2-yl]carbamoyl]thiophene-2-sulfonamide [Hebeisen 2011]; 5-(2-methoxyethyl)-4-methyl-N-[[6-methyl-4-(trifluoromethyl)pyridin-2-yl]carbamoyl]thiophene-2-sulfonamide [Hebeisen 2011]; 5-(2-methoxyethyl)-N-([4-methoxy-6-[(methylcarbamoyl)amino]pyridin-2-yl]carbamoyl)-4-methylthiophene-2-sulfonamide [Hebeisen 2011]; inhibitor design, synthesis and molecular modeling, overview [Hebeisen 2011]; N-([4-bromo-6-[(2,2,2-trifluoroethyl)amino]pyridin-2-yl]carbamoyl)-5-(2-methoxyethyl)-4-methylthiophene-2-sulfonamide [Hebeisen 2011]; N-([4-bromo-6-[(methylcarbamoyl)amino]pyridin-2-yl]carbamoyl)-5-(2-methoxyethyl)-4-methylthiophene-2-sulfonamide [Hebeisen 2011]; N-[(5-bromo-1,3-thiazol-2-yl)carbamoyl]-3-chlorobenzenesulfonamide [Hebeisen 2011]; N-[(6-amino-4-bromopyridin-2-yl)carbamoyl]-5-(2-methoxyethyl)-4-methylthiophene-2-sulfonamide [Hebeisen 2011]; N-[(6-amino-4-methoxypyridin-2-yl)carbamoyl]-5-(2-methoxyethyl)-4-methylthiophene-2-sulfonamide [Hebeisen 2011]; N-[(6-bromo-1H-indazol-4-yl)carbamoyl]-3-chlorobenzenesulfonamide [Hebeisen 2011]; N-[(6-bromo-1H-indazol-4-yl)carbamoyl]-5-(2-methoxyethyl)-4-methylthiophene-2-sulfonamide [Hebeisen 2011]
Inhibitors (-) in Mus musculus: N-[(6-bromo-1H-indol-4-yl)carbamoyl]-3-chlorobenzenesulfonamide [Hebeisen 2011]; N-[(7-bromoimidazo[1,2-a]pyridin-5-yl)carbamoyl]-5-(2-methoxyethyl)-4-methylthiophene-2-sulfonamide [Hebeisen 2011]; N-[[6-amino-4-(methylsulfanyl)pyridin-2-yl]carbamoyl]-5-(2-methoxyethyl)-4-methylthiophene-2-sulfonamide [Hebeisen 2011]; N-[[6-amino-4-(trifluoromethyl)pyridin-2-yl]carbamoyl]-5-(2-methoxyethyl)-4-methylthiophene-2-sulfonamide [Hebeisen 2011]; N-[[6-amino-5-fluoro-4-(trifluoromethyl)pyridin-2-yl]carbamoyl]-5-(2-hydroxyethyl)-4-methylthiophene-2-sulfonamide [Hebeisen 2011]; N-[[6-amino-5-fluoro-4-(trifluoromethyl)pyridin-2-yl]carbamoyl]-5-(2-methoxyethyl)-4-methylthiophene-2-sulfonamide [Hebeisen 2011]
IC50 in Mus musculus: 0.0031 mM for (1H-indol-1-yl)(4-(trifluoromethyl)phenyl)methanone (pH 7.5, 37°C) [Rudnitskaya 2009]; 0.0048 mM for ethyl 3-(3,5-dimethyl-1H-pyrrol-2-yl)-4,4,4-trifluoro-3-hydroxybutanoate (pH 7.5, 37°C) [Rudnitskaya 2009]; 0.0061 mM for 3,5-diphenyl-1-(3-(trifluoromethyl) phenyl)-1H-pyrazole (pH 7.5, 37°C) [Rudnitskaya 2009]; 0.0119 mM for ethyl 3,3,3-trifluoro-2-hydroxy-2-(1-methyl-1H-indol-3-yl)propanoate (pH 7.5, 37°C) [Rudnitskaya 2009]; 0.001 mM for N-([4-bromo-6-[(methylcarbamoyl)amino]pyridin-2-yl]carbamoyl)-5-(2-methoxyethyl)-4-methylthiophene-2-sulfonamide (pH not specified in the publication, temperature not specified in the publication) [Hebeisen 2011]; 0.0015 mM for N-[(6-amino-4-bromopyridin-2-yl)carbamoyl]-5-(2-methoxyethyl)-4-methylthiophene-2-sulfonamide (pH not specified in the publication, temperature not specified in the publication) [Hebeisen 2011]; 0.0016 mM for 5-(2-methoxyethyl)-4-methyl-N-([6-[(methylcarbamoyl)amino]-4-(methylsulfanyl)pyridin-2-yl]carbamoyl)thiophene-2-sulfonamide (pH not specified in the publication, temperature not specified in the publication) [Hebeisen 2011]; 0.0017 mM for N-[(6-bromo-1H-indazol-4-yl)carbamoyl]-5-(2-methoxyethyl)-4-methylthiophene-2-sulfonamide (pH not specified in the publication, temperature not specified in the publication) [Hebeisen 2011]; 0.0026 mM for 5-(2-methoxyethyl)-N-([4-methoxy-6-[(methylcarbamoyl)amino]pyridin-2-yl]carbamoyl)-4-methylthiophene-2-sulfonamide (pH not specified in the publication, temperature not specified in the publication) [Hebeisen 2011]; 0.0033 mM for N-[(6-bromo-1H-indazol-4-yl)carbamoyl]-3-chlorobenzenesulfonamide (pH not specified in the publication, temperature not specified in the publication) [Hebeisen 2011]; 0.0035 mM for N-[[6-amino-5-fluoro-4-(trifluoromethyl)pyridin-2-yl]carbamoyl]-5-(2-methoxyethyl)-4-methylthiophene-2-sulfonamide (pH not specified in the publication, temperature not specified in the publication) [Hebeisen 2011]; 0.0035 mM for 2-[5-([[6-amino-5-fluoro-4-(trifluoromethyl)pyridin-2-yl]carbamoyl]sulfamoyl)-3-methylthiophen-2-yl]ethyl acetate (pH not specified in the publication, temperature not specified in the publication) [Hebeisen 2011]; 0.0037 mM for N-([4-bromo-6-[(2,2,2-trifluoroethyl)amino]pyridin-2-yl]carbamoyl)-5-(2-methoxyethyl)-4-methylthiophene-2-sulfonamide (pH not specified in the publication, temperature not specified in the publication) [Hebeisen 2011]; 0.004 mM for N-[[6-amino-5-fluoro-4-(trifluoromethyl)pyridin-2-yl]carbamoyl]-5-(2-hydroxyethyl)-4-methylthiophene-2-sulfonamide (pH not specified in the publication, temperature not specified in the publication) [Hebeisen 2011]
IC50 in Mus musculus: 0.004 mM for 5-(2-hydroxyethyl)-4-methyl-N-[[6-methyl-4-(trifluoromethyl)pyridin-2-yl]carbamoyl]thiophene-2-sulfonamide (pH not specified in the publication, temperature not specified in the publication) [Hebeisen 2011]; 0.0045 mM for (2E)-3-(5-bromo-4-hydroxy-2-methoxyphenyl)-1-[4-[(3-methylbut-2-en-1-yl)oxy]phenyl]prop-2-en-1-one (pH not specified in the publication, temperature not specified in the publication) [Hebeisen 2011]; 0.005 mM for N-[(6-bromo-1H-indol-4-yl)carbamoyl]-3-chlorobenzenesulfonamide (pH not specified in the publication, temperature not specified in the publication) [Hebeisen 2011]; 0.0058 mM for N-[(5-bromo-1,3-thiazol-2-yl)carbamoyl]-3-chlorobenzenesulfonamide (pH not specified in the publication, temperature not specified in the publication) [Hebeisen 2011]; 0.006 mM for N-[[6-amino-4-(trifluoromethyl)pyridin-2-yl]carbamoyl]-5-(2-methoxyethyl)-4-methylthiophene-2-sulfonamide (pH not specified in the publication, temperature not specified in the publication) [Hebeisen 2011]; 0.007 mM for 5-(2-methoxyethyl)-4-methyl-N-[[6-methyl-4-(trifluoromethyl)pyridin-2-yl]carbamoyl]thiophene-2-sulfonamide (pH not specified in the publication, temperature not specified in the publication) [Hebeisen 2011]; 0.0073 mM for 2-[3-methyl-5-([[6-methyl-4-(trifluoromethyl)pyridin-2-yl]carbamoyl]sulfamoyl)thiophen-2-yl]ethyl acetate (pH not specified in the publication, temperature not specified in the publication) [Hebeisen 2011]; 0.008 mM for N-[(7-bromoimidazo[1,2-a]pyridin-5-yl)carbamoyl]-5-(2-methoxyethyl)-4-methylthiophene-2-sulfonamide (pH not specified in the publication, temperature not specified in the publication) [Hebeisen 2011]; 0.0083 mM for 5-(2-methoxyethyl)-4-methyl-N-[[4-(trifluoromethyl)pyridin-2-yl]carbamoyl]thiophene-2-sulfonamide (pH not specified in the publication, temperature not specified in the publication) [Hebeisen 2011]; 0.009 mM for N-[[6-amino-4-(methylsulfanyl)pyridin-2-yl]carbamoyl]-5-(2-methoxyethyl)-4-methylthiophene-2-sulfonamide (pH not specified in the publication, temperature not specified in the publication) [Hebeisen 2011]; 0.012 mM for 3-chloro-N-[(3,5-dichlorophenyl)carbamoyl]benzenesulfonamide (pH not specified in the publication, temperature not specified in the publication) [Hebeisen 2011]; 0.03 mM for N-[(6-amino-4-methoxypyridin-2-yl)carbamoyl]-5-(2-methoxyethyl)-4-methylthiophene-2-sulfonamide (pH not specified in the publication, temperature not specified in the publication) [Hebeisen 2011]
KM in Mus musculus: 0.0031 mM for Ribulose 1,5-diphosphate [Tashima 1982]; 0.016 mM for sedoheptulose 1,6-diphosphate [Tashima 1982]; 0.0013 mM for fructose 1,6-diphosphate [Tashima 1979]
Specific activity in Mus musculus: 22.2 µmol/min/mg [Tashima 1982]; 13.3 µmol/min/mg (pH 9.0) [Tashima 1979]; 34.6 µmol/min/mg (pH 7.5) [Tashima 1979]; 5.3 µmol/min/mg (pH 9.1) [Mizunuma 1978]; 11.6 µmol/min/mg (pH 7.5) [Mizunuma 1978]
Localisation in Mus musculus: nucleus (activity of adenylyl cyclase and cAMP-dependent protein kinase A is essential to nuclear import of FBPase. The import is also stimulated by isoproterenol and inhibited by metoprolol, suggesting that nucleo-cytoplasmic shuttling of FBPase is under the control of beta1-adrenergic receptor-dependent Gs protein signaling cascade) [Tran 2007]
Source tissue in Mus musculus: thymus lymphoma cell line (only trace amounts of enzyme activity in normal thymus tissue) [Mizunuma 1989]; intestine (mucosa) [Tashima 1982]; liver [Tashima 1979, Mizunuma 1978, Benkovic 1981, Rudnitskaya 2009, Hebeisen 2011]; muscle [Mizunuma 1978, Benkovic 1981]; small intestine [Mizunuma 1978]; intestine [Benkovic 1981]; HL-1 cell [Tran 2007]
Subunits in Mus musculus: x * 37500, SDS-PAGE [Mizunuma 1989]; tetramer (4 * 37500, SDS-PAGE) [Tashima 1982]; tetramer (4 * 37500-38000, SDS-PAGE) [Tashima 1979]; x * 38000, SDS-PAGE [Mizunuma 1978]
Molecular weight in Mus musculus: 37500 Da (x * 37500, SDS-PAGE) [Mizunuma 1989]; 37500 Da (4 * 37500, SDS-PAGE) [Tashima 1982]; 140000 Da (gel filtration) [Tashima 1982, Mizunuma 1978]; 143000 Da (low-speed equilibrium centrifugation) [Tashima 1979]; 146000 Da (gel filtration) [Tashima 1979]; 38000 Da (x * 38000, SDS-PAGE) [Mizunuma 1978]
pH optimum in Mus musculus: 7.5 [Mizunuma 1989]; 7.5 (in presence of EDTA) [Tashima 1979]; 7.3 [Mizunuma 1978]; 7.5 (assay at) [Rudnitskaya 2009]
pH range in Mus musculus: 7-8.5 (pH 7.0: about 90% of maximal activity, pH 8.5: about 35% of maximal activity) [Mizunuma 1989]; 6.5-9.5 (about 35% of maximal activity at pH 6.5 and at pH 9.5) [Tashima 1979]; 6.6-9 (pH 6.6: about 50% of maximal activity, pH 9.0: about 40% of maximal activity) [Mizunuma 1978]
Purification in Mus musculus: enzyme from small intestine [Mizunuma 1978]; gel filtration [Rudnitskaya 2009]
Names used in Mus musculus: FBPase [Rudnitskaya 2009, Hebeisen 2011]; fructose 1,6-bisphosphatase [Rudnitskaya 2009, Tran 2007]; fructose-1,6-bisphosphatase [Hebeisen 2011]

References:
[Mizunuma 1989] Mizunuma, H.; Tashima, Y. Mouse thymoma cell line expresses a gluconeogenic enzyme, fructose 1,6-bisphosphatase (1989), Biochem. Biophys. Res. Commun., 158, 929-935.
[Marques 1985] Marques, I.A.; Anderson, L.E. Changing kinetic properties of fructose-1,6-bisphosphatase from pea chloroplasts during photosynthetic induction (1985), Plant Physiol., 77, 807-810.
[Babul 1983] Babul, J.; Guixe, V. Fructose bisphosphatase from Escherichia coli. Purification and characterization (1983), Arch. Biochem. Biophys., 225, 944-949.
[Tashima 1982] Tashima, Y.; Mizunuma, H. Fructose-1,6-bisphosphatase from mouse and rabbit intestinal mucosa (1982), Methods Enzymol., 90, 357-365.
[Woodrow 1982] Woodrow, I.E.; Kelly, G.J.; Latzko, E. Fructosebisphosphatase of plant roots (1982), Z. Pflanzenphysiol., 106, 119-127.
[Tashima 1979] Tashima, Y.; Mizunuma, H.; Hasegawa, M. Purification and properties of mouse liver fructose 1,6-bisphosphatase (1979), J. Biochem., 86, 1089-1099.
[Mizunuma 1978] Mizunuma, H.; Tashima, Y. Fructose-1,6-biphosphatase of the small intestine. Purification and comparison with liver and muscle fructose-1,6-bisphosphatases (1978), J. Biochem., 84, 327-336.
[Benkovic 1981] Benkovic, S.J.; deMaine, M.M. Mechanism of action of fructose 1,6-bisphosphatase (1981), Adv. Enzymol. Relat. Areas Mol. Biol., 53, 45-82.
[Lee 1994] Lee, S.W.; Man-Ho, C.; Kang, H.C.; Hahn, T.R. Purification and general properties of pea cytoplasmic fructose-1,6-bisphosphatase (1994), Korean Biochem. J., 27, 538-543.
[Prado 1992] Prado, F.E.; Lazaro, J.J.; Hermoso, R.; Chueca, A.; Lopez Gorge, J. Purification and properties of pea (Pisum sativum L.) thioredoxin f, a plant thioredoxin with unique features in the activation of chloroplast fructose-1,6-bisphosphatase (1992), Planta, 188, 345-353.
[Hermoso 1999] Hermoso, R.; Lazaro, J.J.; Chueca, A.; Sahrawy, M.; Lopez-Gorge, J. Purification and binding features of a pea fructose-1,6-bisphosphatase domain involved in the interaction with thioredoxin f (1999), Physiol. Plant., 105, 756-762.
[Nel 1992] Nel, W.; Terblanche, S.E. Plant fructose-1,6-bisphosphatases: characteristics and properties (1992), Int. J. Biochem., 24, 1267-1283.
[Shin 2001] Shin, E.H.; Yoo, Y.C.; Lee, S.W.; Hahn, T.R. Purification and characterization of a recombinant pea chloroplastic fructose-1, 6-bisphosphatase (2001), Agric. Chem. Biotechnol., 44, 167-172.
[Kelley-Loughnane 2002] Kelley-Loughnane, N.; Biolsi, S.A.; Gibson, K.M.; Lu, G.; Hehir, M.J.; Phelan, P.; Kantrowitz, E.R. Purification, kinetic studies, and homology model of Escherichia coli fructose-1,6-bisphosphatase (2002), Biochim. Biophys. Acta, 1594, 6-16.
[Reichert 2003] Reichert, A.; Dennes, A.; Vetter, S.; Scheibe, R. Chloroplast fructose 1,6-bisphosphatase with changed redox modulation: comparison of the Galdieria enzyme with cysteine mutants from spinach (2003), Biochim. Biophys. Acta, 1645, 212-217.
[Donahue 2000] Donahue, J.L.; Bownas, J.L.; Niehaus, W.G.; Larson, T.J. Purification and characterization of glpX-encoded fructose 1, 6-bisphosphatase, a new enzyme of the glycerol 3-phosphate regulon of Escherichia coli (2000), J. Bacteriol., 182, 5624-5627.
[Choe 2003] Choe, J.Y.; Nelson, S.W.; Arienti, K.L.; Axe, F.U.; Collins, T.L.; Jones, T.K.; Kimmich, R.D.; Newman, M.J.; Norvell, K.; Ripka, W.C.; Romano, S.J.; Short, K.M.; Slee, D.H.; Fromm, H.J.; Honzatko, R.B. Inhibition of fructose-1,6-bisphosphatase by a new class of allosteric effectors (2003), J. Biol. Chem., 278, 51176-51183.
[Jang 2003] Jang, H.K.; Lee, S.W.; Lee, Y.H.; Hahn, T.R. Purification and characterization of a recombinant pea cytoplasmic fructose-1,6-bisphosphatase (2003), Protein Expr. Purif., 28, 42-48.
[Iancu 2005] Iancu, C.V.; Mukund, S.; Fromm, H.J.; Honzatko, R.B. R-state AMP complex reveals initial steps of the quaternary transition of fructose-1,6-bisphosphatase (2005), J. Biol. Chem., 280, 19737-19745.
[Hines 2006] Hines, J.K.; Fromm, H.J.; Honzatko, R.B. Novel allosteric activation site in Escherichia coli fructose-1,6-bisphosphatase (2006), J. Biol. Chem., 281, 18386-18393.
[Anderson 2004] Anderson, L.E.; Yousefzai, R.; Ringenberg, M.R.; Carol, A.A. Both chloroplastic and cytosolic fructose bisphosphatase isozymes are present in the pea leaf nucleus (2004), Plant Sci., 166, 721-730.
[Hines 2007a] Hines, J.K.; Fromm, H.J.; Honzatko, R.B. Structures of activated fructose-1,6-bisphosphatase from Escherichia coli. Coordinate regulation of bacterial metabolism and the conservation of the R-state (2007), J. Biol. Chem., 282, 11696-11704.
[Hines 2007b] Hines, J.K.; Kruesel, C.E.; Fromm, H.J.; Honzatko, R.B. Structure of inhibited fructose-1,6-bisphosphatase from Escherichia coli: distinct allosteric inhibition sites for AMP and glucose 6-phosphate and the characterization of a gluconeogenic switch (2007), J. Biol. Chem., 282, 24697-24706.
[Hines 2007c] Hines, J.K.; Chen, X.; Nix, J.C.; Fromm, H.J.; Honzatko, R.B. Structures of mammalian and bacterial fructose-1,6-bisphosphatase reveal the basis for synergism in AMP/fructose 2,6-bisphosphate inhibition (2007), J. Biol. Chem., 282, 36121-36131.
[Anderson 2007] Anderson, L.E.; Gibbons, J.T. Effect of leaf position on levels of the chloroplast and cytosolic fructose bisphosphatase isozymes in the pea leaf nucleus (2007), Protoplasma, 231, 113-121.
[Jang 2008] Jang, H.; Cho, M.; Kwon, Y.; Bhoo, S.H.; Jeon, J.; Hahn, T. Roles of the residues Lys115 and Tyr116 in the binding of an allosteric inhibitor AMP to pea cytosolic D-fructose-1,6-bisphosphatase (2008), J. Appl. Biol. Chem., 51, 45-49.
[Brown 2009] Brown, G.; Singer, A.; Lunin, V.V.; Proudfoot, M.; Skarina, T.; Flick, R.; Kochinyan, S.; Sanishvili, R.; Joachimiak, A.; Edwards, A.M.; Savchenko, A.; Yakunin, A.F. Structural and biochemical characterization of the type II D-fructose-1,6-bisphosphatase GlpX from Escherichia coli (2009), J. Biol. Chem., 284, 3784-3792.
[Rudnitskaya 2009] Rudnitskaya, A.; Huynh, K.; Toeroek, B.; Stieglitz, K. Novel heteroaromatic organofluorine inhibitors of fructose-1,6-bisphosphatase (2009), J. Med. Chem., 52, 878-882.
[Tran 2007] Tran, U.C.; Clarke, C.F. Endogenous synthesis of coenzyme Q in eukaryotes (2007), Mitochondrion, 7, 62-71.
[Hebeisen 2011] Hebeisen, P.; Haap, W.; Kuhn, B.; Mohr, P.; Wessel, H.P.; Zutter, U.; Kirchner, S.; Ruf, A.; Benz, J.; Joseph, C.; Alvarez-Sanchez, R.; Gubler, M.; Schott, B.; Benardeau, A.; Tozzo, E.; Kitas, E. Orally active aminopyridines as inhibitors of tetrameric fructose-1,6-bisphosphatase (2011), Bioorg. Med. Chem. Lett., 21, 3237-3242.
[Xu 2014] Xu, J.Z.; Zhang, J.L.; Guo, Y.F.; Jia, Q.D.; Zhang, W.G. Heterologous expression of Escherichia coli fructose-1,6-bisphosphatase in Corynebacterium glutamicum and evaluating the effect on cell growth and L-lysine production (2014), Prep. Biochem. Biotechnol., 44, 493-509.
[Serrato 2018] Serrato, A.J.; Romero-Puertas, M.C.; Lazaro-Payo, A.; Sahrawy, M. Regulation by S-nitrosylation of the Calvin-Benson cycle fructose-1,6-bisphosphatase in Pisum sativum (2018), Redox Biol., 14, 409-416 .